SDCBP2-AS1 (Homo sapiens): relations recorded in Comparative Toxicogenomics Database
Gene-to-gene relations here were derived automatically, often by joining two papers through a shared chemical. They need not mean that one gene acts on the other.

SDCBP2-AS1 has its expression controlled by NOG [PMID 27188386].
SDCBP2-AS1 is affected by N-methyl-4-phenylpyridinium [PMID 32870474]; aflatoxin B1 [PMID 30157460]; dorsomorphin [PMID 27188386]; entinostat [PMID 32870474]; formaldehyde [PMID 27905399]; methylmercury chloride [PMID 28001369]; nickel atom [PMID 24768652]; rotenone [PMID 29955902, 32870474]; valproic acid [PMID 24383497, 26272509, 27188386].